Amino sugar and nucleotide sugar metabolism in Clostridioides difficile 630
Subsystem of iCN900, a genome-scale metabolic model of Clostridioides difficile 630. It holds 14 reactions and 12 genes.

1. N-acetylglucosamine kinase, EC 2.7.1.59
   N-Acetyl-D-glucosamine + ATP => N-Acetyl-D-glucosamine 6-phosphate + ADP + H+  (cytosol)
   Genes: CD630_15850

2. N-acetylglucosamine-6-phosphate deacetylase, EC 3.5.1.25
   N-Acetyl-D-glucosamine 6-phosphate + H2O => Acetate + D-Glucosamine 6-phosphate  (cytosol)
   Genes: nagA or CD630_34530

3. Glucosamine-6-phosphate deaminase, EC 3.5.99.6
   D-Glucosamine 6-phosphate + H2O => D-Fructose 6-phosphate + Ammonium  (cytosol)
   Genes: nagB

4. Phosphoglucosamine mutase, EC 5.4.2.10
   D-Glucosamine 6-phosphate => D-Glucosamine 1-phosphate  (cytosol)
   Genes: glmM

5. Glucosamine-1-phosphate N-acetyltransferase, EC 2.3.1.4, 2.3.1.157
   Acetyl-CoA + D-Glucosamine 1-phosphate => N-Acetyl-D-glucosamine 1-phosphate + CoA + H+  (cytosol)
   Genes: glmU

6. UDP-N-acetylglucosamine diphosphorylase, EC 2.7.7.23
   N-Acetyl-D-glucosamine 1-phosphate + H+ + UTP => Diphosphate + UDP-N-acetyl-D-glucosamine  (cytosol)
   Genes: glmU

7. UDP-N-acetyl-D-glucosamine 2-epimerase (Hydrolysis), EC 5.1.3.7, 5.1.3.14, 3.2.1.183
   H2O + UDP-N-acetyl-D-glucosamine => N-Acetyl-D-mannosamine + H+ + UDP  (cytosol)
   Genes: mnaA

8. N-acetyl-D-mannosamine kinase, EC 2.7.1.60
   N-Acetyl-D-mannosamine + ATP => N-Acetyl-D-mannosamine 6-phosphate + ADP + H+  (cytosol)
   Genes: CD630_21940

9. N-acetylmannosamine 6-phosphate epimerase, EC 5.1.3.9
   N-Acetyl-D-mannosamine 6-phosphate <=> N-Acetyl-D-glucosamine 6-phosphate  (cytosol)
   Genes: nanE

10. UDP-N-acetylglucosamine 1-carboxyvinyltransferase, EC 2.5.1.7
   Phosphoenolpyruvate + UDP-N-acetyl-D-glucosamine => Phosphate + UDP-N-acetyl-3-O-(1-carboxyvinyl)-D-glucosamine  (cytosol)
   Genes: murA

11. UDP-N-acetylenolpyruvoylglucosamine reductase, EC 1.3.1.98
   H+ + NADPH + UDP-N-acetyl-3-O-(1-carboxyvinyl)-D-glucosamine => NADP+ + UDP-N-acetylmuramate  (cytosol)
   Genes: murB

12. UAGHD
   H+ + NADH + UDP-N-acetyl-3-O-(1-carboxyvinyl)-D-glucosamine => NAD+ + UDP-N-acetylmuramate  (cytosol)
   Genes: murB

13. UDP-N-acetylglucosamine 2-epimerase, EC 5.1.3.14
   UDP-N-acetyl-D-glucosamine => UDP-N-acetyl-D-mannosamine  (cytosol)
   Genes: mnaA

14. N-Acetylneuraminate lyase, EC 4.1.3.3
   N-Acetylneuraminate => N-Acetyl-D-mannosamine + Pyruvate  (cytosol)
   Genes: nanA

Genes: nagB, CD630_15850, glmU, glmM, nagA, CD630_34530, mnaA, murA, nanA, nanE, CD630_21940, murB